Relations of Saccharomyces cerevisiae L-selenocystathionine in KEGG, through Pathway Commons
Pathway Commons derived these pairs by rule from the database's reactions. Any PMIDs belong to those reactions, and may not test the pair.

L-selenocystathionine is produced from L-selenocysteine; O-phosphorylhomoserine; O-succinyl-L-homoserine.
L-selenocystathionine is used to produce L-selenohomocysteine; ammonia; pyruvic acid.